Organism: Helicobacter acinonychis (strain Sheeba)

Sub-pathway: acetyl-CoA from acetate
Step 1 of 2: Acetate kinase, gene ackA (Hac_1289), UniProt Q17WE3, EC 2.7.2.1
  acetate + ATP = acetyl phosphate + ADP [RHEA:11352]
  Cofactors: Mg(2+), Mn(2+)
  Location: Cytoplasm
  Evidence for the pathway: by sequence model

Pathway: acetyl-CoA biosynthesis (metabolic intermediate biosynthesis) in Helicobacter acinonychis (strain Sheeba).
